3,4-dihydro-2H-pyrrole-5-carboxylic acid
Mus musculus, Comparative Toxicogenomics Database, MeSH C009141

Effects on cell and tissue processes:
- [Tretinoin affects amino acid metabolic process] which results in decreased abundance of 3,4-dihydro-2H-pyrrole-5-carboxylic acid, in Fetus, Palate (PMID 37278767)
